One subsystem of OptFlux repository model iRsp1095, a genome-scale metabolic model of an organism that the file does not name: 73 reactions.

- AMP + H2O → D-Ribose5-phosphate + Adenine in the cytosol. AMP nucleosidase, no gene assigned.
- D-Ribose5-phosphate + ATP → H + AMP + 5-Phospho-alpha-D-ribose1-diphosphate in the cytosol. phosphoribosyl pyrophosphate synthetase, no gene assigned.
- Diphosphate + Xanthosine5'-phosphate ⇌ Xanthine + 5-Phospho-alpha-D-ribose1-diphosphate in the cytosol. xanthine-guanine phosphoribosyltransferase, no gene assigned.
- Diphosphate + GMP ⇌ 5-Phospho-alpha-D-ribose1-diphosphate + Guanine in the cytosol. adenine phosphoribosyltransferase, no gene assigned.
- Diphosphate + H + 1-(5'-Phosphoribosyl)-5-amino-4-imidazolecarboxamide ⇌ 5-Amino-4-imidazolecarboxyamide + 5-Phospho-alpha-D-ribose1-diphosphate in the cytosol. adenine phosphoribosyltransferase, no gene assigned.
- Diphosphate + AMP ⇌ 5-Phospho-alpha-D-ribose1-diphosphate + Adenine in the cytosol. adenine phosphoribosyltransferase, no gene assigned.
- Diphosphate + L-Glutamate + 5-Phosphoribosylamine ⇌ L-Glutamine + H2O + 5-Phospho-alpha-D-ribose1-diphosphate in the cytosol. amidophosphoribosyltransferase, no gene assigned.
- L-Glutamine + H2O + ATP + Xanthosine5'-phosphate ⇌ Diphosphate + 2 H + AMP + L-Glutamate + GMP in the cytosol. GMP synthase, no gene assigned.
- L-Glutamine + 5'-Phosphoribosyl-N-formylglycinamide + H2O + ATP ⇌ 2-(Formamido)-N1-(5'-phosphoribosyl)acetamidine + H + Orthophosphate + L-Glutamate + ADP in the cytosol. phosphoribosylformylglycinamidine (FGAM) synthetase, no gene assigned.
- 2-(Formamido)-N1-(5'-phosphoribosyl)acetamidine + ATP → 2 H + Orthophosphate + Aminoimidazoleribotide + ADP in the cytosol. phosphoribosylaminoimidazole synthetase, no gene assigned.
- HCO3- + ATP + Aminoimidazoleribotide → H + 5-Carboxyamino-1-(5-phospho-D-ribosyl)imidazole + Orthophosphate + ADP in the cytosol. phosphoribosylaminoimidazole carboxylase, no gene assigned.
- 5-Carboxyamino-1-(5-phospho-D-ribosyl)imidazole ⇌ 1-(5-Phospho-D-ribosyl)-5-amino-4-imidazolecarboxylate in the cytosol. N5-carboxyaminoimidazole ribonucleotide mutase, no gene assigned.
- 1-(5-Phospho-D-ribosyl)-5-amino-4-imidazolecarboxylate + ATP + L-Aspartate ⇌ 1-(5'-Phosphoribosyl)-5-amino-4-(N-succinocarboxamide)-imidazole + H + Orthophosphate + ADP in the cytosol. phosphoribosylaminoimidazole-succinocarboxamide synthase, no gene assigned.
- 1-(5'-Phosphoribosyl)-5-amino-4-(N-succinocarboxamide)-imidazole ⇌ Fumarate + 1-(5'-Phosphoribosyl)-5-amino-4-imidazolecarboxamide in the cytosol. adenylosuccinate lyase, no gene assigned.
- N6-(1,2-Dicarboxyethyl)-AMP ⇌ AMP + Fumarate in the cytosol. adenylosuccinate lyase, no gene assigned.
- 10-Formyltetrahydrofolate + 1-(5'-Phosphoribosyl)-5-amino-4-imidazolecarboxamide ⇌ Tetrahydrofolate + 1-(5'-Phosphoribosyl)-5-formamido-4-imidazolecarboxamide in the cytosol. phosphoribosylaminoimidazolecarboxamide formyltransferase, no gene assigned.
- 10-Formyltetrahydrofolate + 5'-Phosphoribosylglycinamide ⇌ H + 5'-Phosphoribosyl-N-formylglycinamide + Tetrahydrofolate in the cytosol. phosphoribosylglycinamide formyltransferase, no gene assigned.
- ATP + GMP ⇌ GDP + ADP in the cytosol. guanylate kinase, no gene assigned.
- H2O + GMP → Orthophosphate + Guanosine in the cytosol. 5-nucleotidase, no gene assigned.
- H2O + Guanosine ⇌ D-Ribose + Guanine in the cytosol. nucleoside hydrolase, no gene assigned.
- Xanthosine + H2O ⇌ Xanthine + D-Ribose in the cytosol. nucleoside hydrolase, no gene assigned.
- Inosine + H2O ⇌ Hypoxanthine + D-Ribose in the cytosol. nucleoside hydrolase, no gene assigned.
- Adenosine + H2O ⇌ D-Ribose + Adenine in the cytosol. nucleoside hydrolase, no gene assigned.
- H + H2O + Adenine → NH3 + Hypoxanthine in the cytosol. adenine deaminase, no gene assigned.
- Diphosphate + IMP ⇌ Hypoxanthine + 5-Phospho-alpha-D-ribose1-diphosphate in the cytosol. hypoxanthine phosphoribosyltransferase, no gene assigned.
- Hypoxanthine + H2O + NAD ⇌ H + Xanthine + NADH in the cytosol. xanthine dehydrogenase, no gene assigned.
- Xanthine + H2O + NAD ⇌ Urate + H + NADH in the cytosol. xanthine dehydrogenase, no gene assigned.
- Urate + H2O + Oxygen ⇌ H2O2 + 5-Hydroxyisourate in the cytosol. RXN1293, no gene assigned.
- H2O + 5-Hydroxyisourate → H + 5-Hydroxy-2-oxo-4-ureido-2,5-dihydro-1H-imidazole-5-carboxylate in the cytosol. transthyretin-like protein, no gene assigned.
- Xanthosine + Orthophosphate ⇌ Xanthine + alpha-D-Ribose1-phosphate in the cytosol. purine nucleoside phosphorylase, no gene assigned.
- Inosine + Orthophosphate ⇌ Hypoxanthine + alpha-D-Ribose1-phosphate in the cytosol. purine nucleoside phosphorylase, no gene assigned.
- Orthophosphate + Deoxyinosine ⇌ 2-Deoxy-D-ribose1-phosphate + Hypoxanthine in the cytosol. purine nucleoside phosphorylase, no gene assigned.
- Deoxyguanosine + Orthophosphate ⇌ 2-Deoxy-D-ribose1-phosphate + Guanine in the cytosol. purine nucleoside phosphorylase, no gene assigned.
- H + H2O + Guanine → NH3 + Xanthine in the cytosol. guanine deaminase, no gene assigned.
- Orthophosphate + Guanosine ⇌ alpha-D-Ribose1-phosphate + Guanine in the cytosol. purine nucleoside phosphorylase, no gene assigned.
- Adenosine + Orthophosphate ⇌ alpha-D-Ribose1-phosphate + Adenine in the cytosol. purine nucleoside phosphorylase, no gene assigned.
- Deoxyadenosine + Orthophosphate ⇌ 2-Deoxy-D-ribose1-phosphate + Adenine in the cytosol. purine nucleoside phosphorylase, no gene assigned.
- GTP + ATP → H + AMP + Guanosine3'-diphosphate5'-triphosphate in the cytosol. RelA/SpoT family protein, no gene assigned.
- H2O + Guanosine3'-diphosphate5'-triphosphate → H + Guanosine3',5'-bis(diphosphate) + Orthophosphate in the cytosol. RXN1402, no gene assigned.
- Guanosine3',5'-bis(diphosphate) + H2O → Diphosphate + GDP in the cytosol. RelA/SpoT family protein, no gene assigned.
- GTP + H2O → Diphosphate + H + GMP in the cytosol. nucleoside triphosphate pyrophosphohydrolase, no gene assigned.
- 2 H + H2O + (-)-Ureidoglycolate → 2 NH3 + Glyoxylate + CO2 in the cytosol. ureidoglycolate hydrolase, no gene assigned.
- 2',3'-CyclicAMP + H2O ⇌ H + 3'-AMP in the cytosol. 2,3-cyclic-nucleotide 2-phosphodiesterase, no gene assigned.
- H2O + 3'-AMP → Adenosine + Orthophosphate in the cytosol. stationary phase survival protein SurE, no gene assigned.
- Adenosine + H + H2O → NH3 + Inosine in the cytosol. adenosine deaminase, no gene assigned.
- H2O + 2',3'-CyclicGMP ⇌ H + 3'-GMP in the cytosol. 2,3-cyclic-nucleotide 2-phosphodiesterase, no gene assigned.
- H2O + 3'-GMP → Orthophosphate + Guanosine in the cytosol. stationary phase survival protein SurE, no gene assigned.
- AMP + ATP → 2 ADP in the cytosol. adenylate kinase, no gene assigned.
- dAMP + ATP ⇌ dADP + ADP in the cytosol. adenylate kinase, no gene assigned.
- Thioredoxindisulfide + H2O + dADP ⇌ Thioredoxin + ADP in the cytosol. ribonucleotide-diphosphate reductase, no gene assigned.
- dGDP + Thioredoxindisulfide + H2O ⇌ Thioredoxin + GDP in the cytosol. ribonucleotide-diphosphate reductase, no gene assigned.
- ATP + dADP ⇌ dATP + ADP in the cytosol. nucleoside diphosphate kinase, no gene assigned.
- H2O + ATP → H + Orthophosphate + ADP in the cytosol. putative deoxyribonucleotide triphosphate pyrophosphatase, no gene assigned.
- dAMP + H2O → Deoxyadenosine + Orthophosphate in the cytosol. 5-nucleotidase, no gene assigned.
- Deoxyadenosine + H + H2O → NH3 + Deoxyinosine in the cytosol. adenosine deaminase, no gene assigned.
- AMP + H2O → Adenosine + Orthophosphate in the cytosol. 5-nucleotidase, no gene assigned.
- Glycine + ATP + 5-Phosphoribosylamine ⇌ H + 5'-Phosphoribosylglycinamide + Orthophosphate + ADP in the cytosol. phosphoribosylamine--glycine ligase, no gene assigned.
- IDP + ATP ⇌ ITP + ADP in the cytosol. nucleoside diphosphate kinase, no gene assigned.
- H2O + ITP → Diphosphate + H + IMP in the cytosol. nucleoside triphosphate pyrophosphohydrolase, no gene assigned.
- GTP + IMP + L-Aspartate → N6-(1,2-Dicarboxyethyl)-AMP + 2 H + GDP + Orthophosphate in the cytosol. adenylosuccinate synthetase, no gene assigned.
- H2O + IMP → Inosine + Orthophosphate in the cytosol. 5-nucleotidase, no gene assigned.
- H2O + IMP + NAD → H + NADH + Xanthosine5'-phosphate in the cytosol. inosine-5-monophosphate dehydrogenase, no gene assigned.
- H2O + Xanthosine5'-phosphate → Xanthosine + Orthophosphate in the cytosol. 5-nucleotidase, no gene assigned.
- GDP + ATP ⇌ GTP + ADP in the cytosol. nucleoside diphosphate kinase, no gene assigned.
- dIDP + ATP ⇌ dITP + ADP in the cytosol. nucleoside diphosphate kinase, no gene assigned.
- dITP + H2O → Diphosphate + 2'-Deoxyinosine5'-phosphate + H in the cytosol. nucleoside triphosphate pyrophosphohydrolase, no gene assigned.
- H + GTP + H2O → NH3 + XTP in the cytosol. RXN1357, no gene assigned.
- XTP + H2O → Diphosphate + H + Xanthosine5'-phosphate in the cytosol. nucleoside triphosphate pyrophosphohydrolase, no gene assigned.
- dGTP + H2O ⇌ Triphosphate + Deoxyguanosine in the cytosol. deoxyguanosinetriphosphate triphosphohydrolase-like protein, no gene assigned.
- dGMP + ATP ⇌ dGDP + ADP in the cytosol. guanylate kinase, no gene assigned.
- dGDP + ATP ⇌ dGTP + ADP in the cytosol. nucleoside diphosphate kinase, no gene assigned.
- dGTP + H2O → Diphosphate + H + dGMP in the cytosol. nucleoside triphosphate pyrophosphohydrolase, no gene assigned.
- dGMP + H2O → Deoxyguanosine + Orthophosphate in the cytosol. 5-nucleotidase, no gene assigned.

Subsystem: Purine metabolism